Nucleotide-binding oligomerization domain 1-mediated mucosal host defense against Helicobacter pylori infection
Nucleotide-binding oligomerization domain 1 and Helicobacter pylori infection: A review. Kosuke Minaga, et al. World J Gastroenterol. 2018 Apr 28;24(16):1725-1733. PMC5922992, Figure 1

Nucleotide-binding oligomerization domain 1-mediated mucosal host defense against Helicobacter pylori infection. Nucleotide-binding oligomerization domain 1 (NOD1) recognizes Helicobacter pylori (H. pylori)-derived peptidoglycan (PGN) or outer membrane vesicles (OMVs). Sensing of H. pylori-derived PGN or OMVs by intracellular NOD1 in the gastric epithelial cells induces production of type I IFN and C-X-C motif chemokine ligand 10 (CXCL10) through the receptor interacting protein 2 (RIP2)-TNF receptor-associated factor 3 (TRAF3)-interferon regulatory factor 7(IRF7)-IFN-stimulated gene factor 3 (ISGF3) pathway, thereby promoting T helper type 1 (Th1) responses. ISGF3 is a heterotrimeric complex composed of signal transduction and activator of transcription 1 (Stat1), Stat2, and IRF9. NOD1 activation also induces production of anti-microbial peptides (AMPs) through nuclear translocation of nuclear factor-kappa B (NF-κB) subunits. IFN-γ and AMPs exert bactericidal effects.

Text mining of the figure suggests these Homo sapiens genes: NOD1, TRAF3, IRF7, CXCL9, CXCL8, CXCL10, CXCL11
